RHEA:55760: lyso-ornithine lipid O-acyltransferase

Enzyme classification: EC 2.3.1.270, lyso-ornithine lipid O-acyltransferase
Equation: a lyso-ornithine lipid + a fatty acyl-[ACP] = an N(2)-[(3R)-3-(acyloxy)acyl]-L-ornithine lipid + holo-[ACP]
Left side:
- a lyso-ornithine lipid [N2-[(3R)-hydroxy-acyl]-L-ornithine zwitterion]: CHEBI:138482; formula C8H15N2O4R, charge 0; SMILES [1*][C@@H](O)CC(=O)N[C@@H](CCC[NH3+])C(=O)[O-]
- a fatty acyl-[ACP]: GENERIC:14125; reactive part O-(S-fatty acylpantetheine-4'-phosphoryl)-L-serine residue (CHEBI:138651)
Right side:
- an N(2)-[(3R)-3-(acyloxy)acyl]-L-ornithine lipid [N2-[(3R)-3-(acyloxy)acyl]-L-ornithine zwitterion]: CHEBI:140663; formula C9H14N2O5R2, charge 0; SMILES *C(=O)O[C@H](*)CC(=O)N[C@@H](CCC[NH3+])C(=O)[O-]
- holo-[ACP]: GENERIC:9685; reactive part O-(pantetheine-4'-phosphoryl)-L-serine residue (CHEBI:64479)
Reaction SMILES (left to right): [1*][C@@H](O)CC(=O)N[C@@H](CCC[NH3+])C(=O)[O-].*N[C@@H](COP(=O)([O-])OCC(C)(C)[C@@H](O)C(=O)NCCC(=O)NCCSC(*)=O)C(*)=O>>*C(=O)O[C@H](*)CC(=O)N[C@@H](CCC[NH3+])C(=O)[O-].*N[C@@H](COP(=O)([O-])OCC(C)(C)[C@@H](O)C(=O)NCCC(=O)NCCS)C(*)=O
Status: approved, chemically balanced.
Cross-references: MetaCyc RXN-12432

Enzymes curated in Swiss-Prot (4 proteins, 4 organisms):
- Brucella abortus (strain 2308): olsA, Lyso-ornithine lipid O-acyltransferase (Q2YQS9; physiological direction left-to-right; experimental; PMID:21249206)
- Rhizobium meliloti (strain 1021) (Ensifer meliloti) (Sinorhizobium meliloti): olsA, Lyso-ornithine lipid O-acyltransferase (Q7APG1; physiological direction left-to-right; experimental; PMID:12139618)
- Pseudomonas aeruginosa (strain ATCC 15692 / DSM 22644 / CIP 104116 / JCM 14847 / LMG 12228 / 1C / PRS 101 / PAO1): olsA, Lyso-ornithine lipid O-acyltransferase (Q9HW50; physiological direction left-to-right; by similarity)
- Rhodobacter capsulatus (strain ATCC BAA-309 / NBRC 16581 / SB1003): olsA, Lyso-ornithine lipid O-acyltransferase (D5AQD5; physiological direction left-to-right; by similarity)

Literature: PMID:21535098, PMID:17921310, PMID:12139618
